# Acetylcholine (made or released through SLC18A3+CHAT)
Organism: Homo sapiens

Receptors in cell-cell communication lists:
- CHRM1 (Muscarinic acetylcholine receptor M1): listed by CellPhoneDB v5; Signaling by Choline acetyltransferase; ligand-receptor
- CHRM2 (Muscarinic acetylcholine receptor M2): listed by CellPhoneDB v5; Signaling by Choline acetyltransferase; ligand-receptor
- CHRM3 (Muscarinic acetylcholine receptor M3): listed by CellPhoneDB v5; Signaling by Choline acetyltransferase; ligand-receptor
- CHRM4 (Muscarinic acetylcholine receptor M4): listed by CellPhoneDB v5; Signaling by Choline acetyltransferase; ligand-receptor
- CHRM5 (Muscarinic acetylcholine receptor M5): listed by CellPhoneDB v5; Signaling by Choline acetyltransferase; ligand-receptor
- CHRNA1+CHRNB1+CHRND+CHRNE: listed by CellPhoneDB v5; Signaling by Choline acetyltransferase; ligand-receptor
- CHRNA1+CHRNB1+CHRND+CHRNG: listed by CellPhoneDB v5; Signaling by Choline acetyltransferase; ligand-receptor
- CHRNA3+CHRNB4: listed by CellPhoneDB v5; Signaling by Choline acetyltransferase; ligand-receptor
- CHRNA4+CHRNB2: listed by CellPhoneDB v5; Signaling by Choline acetyltransferase; ligand-receptor
- CHRNA7 (Neuronal acetylcholine receptor subunit alpha-7): listed by CellPhoneDB v5; Signaling by Choline acetyltransferase; ligand-receptor